Fisetin on ferroptosis and oxidative stress in glutamate- and erastin-stimulated HT22 cells and rats after TBI, which may involve the PI3K/AKT/NRF2 pathway
Fisetin exerts neuroprotective effects in vivo and in vitro by inhibiting ferroptosis and oxidative stress after traumatic brain injury. Haiyi Yang, et al. Front Pharmacol. 2024;15(NA). PMC11615404, F10

Mechanisms of fisetin on ferroptosis and oxidative stress in glutamate- and erastin-stimulated HT22 cells and rats after TBI, which may involve the PI3K/AKT/NRF2 pathway. Fisetin mitigates lipid peroxidation in ferroptosis by increasing the levels of SLC7A11, SLC3A2, GPX4, and reduced glutathione. At the same time, fisetin activates PI3K/AKT/NRF2 pathway after injury, which may be closely related to the neuroprotective effect of fisetin in relieving oxidative stress. In addition, fisetin can also increase the expression level of FTH1 and PRDX1 proteins, and reduce the expression of DMT1 and NCOA4, thereby reducing ROS level, inhibiting lipid peroxidation, alleviating ferroptosis, and protecting neurons. Fisetin inhibits ferroptosis and oxidative stress in vivo and in vitro through a variety of ways

Automatic matches of the figure's words to Homo sapiens gene names (unchecked): SLC3A2, STEAP3, GPX4, FTL, NCOA4
